Reaction: barbiturate + 2 H2O = urea + H(+) + malonate
Mass and charge balanced.
Compounds:
- barbiturate (MNXM1105971; chebi:77938), C4H3N2O3, charge -1, SMILES O=C1[CH-]C(=O)NC(=O)N1
- H2O (WATER; mnx:WATER), H2O, charge 0, SMILES [H]O[H]
- urea (MNXM117; chebi:16199), CH4N2O, charge 0, SMILES [H]N([H])C(=O)N([H])[H]
- H(+) (MNXM1; mnx:PROTON), H, charge 1, SMILES [H+]
- malonate (MNXM730881; chebi:15792), C3H2O4, charge -2, SMILES O=C([O-])CC(=O)[O-]

The same reaction in each source database:
- ModelSEED: 2 H2O + Malonylurea = H+ + Urea + Malonate

Names: Barbiturate amidohydrolase; barbiturase
EC numbers: 3.5.2.1 (barbiturase)
Source identifiers: ModelSEED rxn01542
MetaNetX MNXR134303
